OSM signalling
Organism: Mus musculus
Source: CellChatDB v2

Ligand -> receptor pairs (+ joins subunits):
Osm -> Lifr+Il6st (secreted signaling; KEGG: mmu04060)
Osm -> Osmr+Il6st (secreted signaling; KEGG: mmu04060)

Ligand-side genes: Osm (Oncostatin-M)
Receptor genes: Il6st (Interleukin-6 receptor subunit beta); Lifr (Leukemia inhibitory factor receptor); Osmr (Oncostatin-M-specific receptor subunit beta)